Complex: Nuclear pore complex
Species: Homo sapiens
Database: CORUM
Description: The nuclear pore complex conducts the transport of molecules in and out of the nucleus. It is built from nucleoporins (Nups) that assemble in multiple copies to form an eight-fold rotationally symmetric complex. Nups first assemble into hetero-oligomeric subcomplexes, which in turn, serve as modular building blocks to form larger structures. The composition of the nuclear pore complexes was found to vary across different human cell lines. The sum of the molecular weight of all copies of all Nups in the study was 110+/-10 MDa.
Functions: nuclear envelope; nuclear transport
Disease: The expression of NUP210 (Gp210) and other subunits varies spatially between different human cancer cell lines, at both the transcript and protein level.
Cell line: HeLa cells; HEK293 cells
Purification: mass spectrometry studies of complexes
Reference: PMID 23511206

Subunits (31):
- POM121 (POM121 transmembrane nucleoporin): Nuclear envelope pore membrane protein POM 121
- RAE1 (ribonucleic acid export 1): mRNA export factor RAE1
- NUP37 (nucleoporin 37): Nucleoporin Nup37
- NUP93 (nucleoporin 93): Nuclear pore complex protein Nup93
- NUP188 (nucleoporin 188): Nucleoporin NUP188
- NUP62 (nucleoporin 62): Nuclear pore glycoprotein p62
- SEC13 (SEC13 homolog, nuclear pore and COPII component): Protein SEC13 homolog
- AHCTF1 (AT-hook containing transcription factor 1): Protein ELYS
- NUP160 (nucleoporin 160): Nuclear pore complex protein Nup160
- NUP42 (nucleoporin 42): Nucleoporin NUP42
- NUP214 (nucleoporin 214): Nuclear pore complex protein Nup214
- NUP85 (nucleoporin 85): Nuclear pore complex protein Nup85
- NUP155 (nucleoporin 155): Nuclear pore complex protein Nup155
- NUP153 (nucleoporin 153): Nuclear pore complex protein Nup153
- NUP98 (nucleoporin 98 and 96 precursor): Nuclear pore complex protein Nup98-Nup96
- NUP50 (nucleoporin 50): Nuclear pore complex protein Nup50
- SEH1L (SEH1 like nucleoporin): Nucleoporin SEH1
- NUP43 (nucleoporin 43): Nucleoporin Nup43
- NUP205 (nucleoporin 205): Nuclear pore complex protein Nup205
- NUP35 (nucleoporin 35): Nucleoporin NUP35
- NUP88 (nucleoporin 88): Nuclear pore complex protein Nup88
- NUP210 (nucleoporin 210): Nuclear pore membrane glycoprotein 210
- AAAS (aladin WD repeat nucleoporin): Aladin
- NUP133 (nucleoporin 133): Nuclear pore complex protein Nup133
- GLE1 (GLE1 RNA export mediator): mRNA export factor GLE1
- NDC1 (NDC1 transmembrane nucleoporin): Nucleoporin NDC1
- NUP54 (nucleoporin 54): Nucleoporin p54
- NUP58 (nucleoporin 58): Nucleoporin p58/p45
- RANBP2 (RAN binding protein 2): E3 SUMO-protein ligase RanBP2
- NUP107 (nucleoporin 107): Nuclear pore complex protein Nup107
- TPR (translocated promoter region, nuclear basket protein): Nucleoprotein TPR
